iUTI89_1310: Reactions with no subsystem
Organism: Escherichia coli UTI89
16 reactions and 26 genes.

reaction | equation | compartment | EC | gene rule | PMID
DGUNC: Diguanylate cyclase | 2 GTP -> Cyclic diguanosine monophosphate + 2 Diphosphate | cytosol | - | yfeA or yaiC or yneF or yeaJ or UTI89_C2157 or UTI89_C1703 or yeaI or yliF | -
DKFPS2: 6 deoxy 5 ketofructose 1 phosphate synthase 2 (from fdp) | D-Fructose 1,6-bisphosphate + Methylglyoxal -> 6-deoxy-5-ketofructose 1-phosphate + Glyceraldehyde 3-phosphate | cytosol | 2.2.1.11 | UTI89_C4005 | -
HEPK2: LPS heptose kinase II (LPS core synthesis) | ATP + Heptosyl-phospho-heptosyl-heptosyl-kdo2-lipidA -> ADP + H+ + Phospho-heptosyl-phospho-heptosyl-heptosyl-kdo2-lipidA | cytosol | - | rfaY | -
GLCTR2: Glucosyltransferase II (LPS core synthesis) | Galactosyl-glucosyl-inner core oligosaccharide lipid A + UDPglucose -> Glucosyl-galactosyl-glucosyl-inner core oligosaccharide lipid A + H+ + UDP | cytosol | - | rafI | -
GLCTR3: Glucosyltransferase III (LPS core synthesis) | Glucosyl-galactosyl-glucosyl-inner core oligosaccharide lipid A + UDPglucose -> Glucosyl-glucosyl-galactosyl-glucosyl-inner core oligosaccharide lipid A + H+ + UDP | cytosol | - | waaW | -
DHACOAH: 2,3-dehydroadipyl-CoA hydratase | 2,3-dehydroadipyl-CoA + H2O -> (3S)-3-Hydroxyadipyl-CoA | cytosol | 4.2.1.17 | fadB or UTI89_C2625 | -
3HBCOAHL: 3-hydroxyisobutyryl-CoA hydrolase | (S)-3-Hydroxyisobutyryl-CoA + H2O -> 3-Hydroxy-2-methylpropanoate + Coenzyme A + H+ | cytosol | 3.1.2.4 | UTI89_C4622 or UTI89_C4811 | -
ACNPLYS: N-Acetylneuraminate pyruvate-lyase | N-Acetyl-D-mannosamine + H2O + Phosphoenolpyruvate -> N-Acetylneuraminate + Phosphate | cytosol | 2.5.1.56 | neuB | -
ACNMCT: CTP:N-acylneuraminate cytidylyltransferase | N-Acetylneuraminate + CTP -> CMP-N-acetylneuraminate + Diphosphate | cytosol | 2.7.7.43 | neuA | -
AH6PI: Arabino-3-hexulose-6-P Isomerase | Arabino-3-hexulose-6-P -> D-Fructose 6-phosphate | cytosol | - | UTI89_C4398 | -
NMNHYD: Nicotinamide ribonucleotide phosphohydrolase | H2O + NMN -> Phosphate + N Ribosylnicotinamide | cytosol | 3.1.3.5, 3.1.3.- | UTI89_C4527 or UTI89_C4528 or UTI89_C4530 | -
PDHcr: Pyruvate dehydrogenase (dihydrolipoamide dehydrogenase) reversible | Dihydrolipoamide C8H17NOS2 + Nicotinamide adenine dinucleotide -> H+ + Lipoamide C8H15NOS2 + Nicotinamide adenine dinucleotide - reduced | cytosol | 1.8.1.4 | UTI89_C4633 | -
NICRNS: Nicotinate D-ribonucleotide synthase (ATP) | ATP + Nicotinate D-ribonucleoside -> ADP + H+ + Nicotinate D-ribonucleotide | cytosol | 2.7.1.173 | UTI89_C4527 or UTI89_C4528 or UTI89_C4530 | -
PPOR: Phenylpyruvate:oxygen oxidoreductase (hydroxylating,decarboxylating) | O2 + Phenylpyruvate -> 2-Hydroxyphenylacetate + CO2 | cytosol | 1.13.11.27 | UTI89_C4812 | -
CELLBpts_1: Cellobiose transport via PEP:Pyr PTS | Cellobiose [extracellular space] + Phosphoenolpyruvate [cytosol] -> 6-Phospho-beta-D-glucosyl-(1,4)-D-glucose [cytosol] + Pyruvate [periplasm] | several | - | UTI89_C1756 | -
SBDH: L-sorbosone dehydrogenase | Nicotinamide adenine dinucleotide phosphate + D-Sorbitol 6-phosphate -> H+ + Nicotinamide adenine dinucleotide phosphate - reduced + Sorbose 1-phosphate | cytosol | - | UTI89_C4583 | -

Genes: yfeA, yaiC, yneF, yeaJ, UTI89_C2157, UTI89_C1703, yeaI, yliF, UTI89_C4005, rfaY, rafI, fadB, UTI89_C2625, UTI89_C4622, UTI89_C4811, neuB, waaW, neuA, UTI89_C4398, UTI89_C4527, UTI89_C4528, UTI89_C4530, UTI89_C4633, UTI89_C4812, UTI89_C1756, UTI89_C4583